USP Drug Classification (part 4 of 5)
KEGG BRITE hierarchy br08302

Dermatological Agents
    Miconazole [DG:DG00004]
      D00416 Miconazole (JP19/USP/INN)
      D00882 Miconazole nitrate (JP19/USP)
    Naftifine [DG:DG00377]
      D00883 Naftifine hydrochloride (USP)
    Nystatin
      D00202 Nystatin (JP19/USP/INN)
    Oxiconazole [DG:DG00367]
      D00885 Oxiconazole nitrate (JAN/USAN)
    Sertaconazole [DG:DG00370]
      D08510 Sertaconazole nitrate
    Sulconazole [DG:DG00366]
      D00886 Sulconazole nitrate (JAN/USP)
    Tavaborole
      D10169 Tavaborole (USAN)
    Terbinafine [DG:DG00375]
      D02219 Terbinafine hydrochloride (JP19/USP)
    Terconazole
      D00888 Terconazole (USP/INN)
  Antivirals, Dermatological
    Acyclovir [DG:DG00406]
      D00222 Acyclovir (USP)
      D02764 Acyclovir sodium (USAN)
    Berdazimer
      D12758 Berdazimer sodium (USAN/INN)
    Penciclovir [DG:DG00408]
      D05407 Penciclovir (USAN/INN)
Dermatological Agents, Other
  Psoriasis Agents
    Anthralin
      D00233 Anthralin (USP)
    Apremilast
      D08860 Apremilast (JAN/USAN)
    Calcipotriene [DG:DG00394]
      D01125 Calcipotriene (USP)
      D10198 Calcipotriol hydrate (JAN)
    Calcitriol
      D00129 Calcitriol (JAN/USP/INN)
    Halobetasol Propionate/ Tazarotene
      D11932 Halobetasol and tazarotene
    Methoxsalen
      D00139 Methoxsalen (JP19/USP)
    Tapinarof
      D11365 Tapinarof (JAN/USAN)
  Warts and Actinic Keratosis Agents
    Aminolevulinic Acid [DG:DG00708]
      D02908 Aminolevulinic acid hydrochloride (JAN/USAN)
    Diclofenac [DG:DG00441]
      D00904 Diclofenac sodium (JP19/USP)
    Fluorouracil [DG:DG00687]
      D00584 Fluorouracil (JP19/USP/INN)
    Imiquimod
      D02500 Imiquimod (JAN/USP/INN)
    Ingenol mebutate [DG:DG02915]
      D09393 Ingenol mebutate (USAN)
    Podofilox
      D05529 Podofilox (USAN)
    Sinecatechins
      D08997 Sinecatechins (USAN)
    Tirbanibulin [DG:DG03082]
      D11691 Tirbanibulin (JAN/USAN/INN)
  Wound Care Agents
    Anacaulase
      D12495 Anacaulase
    Becaplermin
      D03065 Becaplermin (USAN/INN)
    Birch Triterpenes
      D12755 Birch triterpenes
    Collagenase
      D09596 Collagenase clostridium histolyticum (USAN)
    Silver Sulfadiazine
      D00433 Sulfadiazine, silver (USP)
  Dermatological Agents, Miscellaneous
    Abobotulinumtoxin A
      D09764 AbobotulinumtoxinA (USAN)
    Bimatoprost
      D02724 Bimatoprost (JAN/USAN/INN)
    Cantharidin
      D11745 Cantharidin (JAN/USAN)
    Coal Tar
      D03573 Coal tar (USP)
    Collagenase Clostridium Histolyticum
      D09596 Collagenase clostridium histolyticum (USAN)
    Daxibotulinumtoxin A
      D10921 DaxibotulinumtoxinA (USAN)
    Deoxycholic Acid
      D10781 Deoxycholic acid (NF/INN)
    Eflornithine [DG:DG00440]
      D00829 Eflornithine hydrochloride (USAN)
    Finasteride
      D00321 Finasteride (JAN/USP/INN)
    Glycopyrronium [DG:DG02467]
      D10939 Glycopyrronium tosylate (USAN)
    Incobotulinumtoxin A
      D10012 Incobotulinumtoxin A (JAN/USAN)
    Letibotulinumtoxin A
      D10949 LetibotulinumtoxinA (USAN)
    Mechlorethamine [DG:DG00677]
      D04872 Mechlorethamine hydrochloride (USP)
    Onabotulinumtoxin A
      D08957 OnabotulinumtoxinA (USAN)
    Prabotulinumtoxin A
      D11405 PrabotulinumtoxinA (USAN)
    Sofpironium
      D10989 Sofpironium bromide (JAN/USAN/INN)
  Dermatological Agents, Combinations
    Acyclovir/ Hydrocortisone
      D11627 Acyclovir and hydrochortisone
    Bacitracin Zinc/ Hydrocortisone/ Neomycin Sulfate/ Polymyxin B Sulfates
      D12134 Neomycin, polymyxin B sulfate, bacitracin zinc and hydrocortisone
    Betamethasone Dipropionate/ Calcipotriene
      D10534 Calcipotriene and betamethasone dipropionate
    Betamethasone Dipropionate/ Clotrimazole
      D10300 Clotrimazole and betamethasone
    Fluocinolone Acetonide/ Hydroquinone/ Tretinoin
      D12499 Fluocinolone acetonide, hydroquinone and tretinoin
    Fluocinolone Acetonide/ Neomycin Sulfate
      D04795 Fradiomycin sulfate and fluocinolone acetonide
    Hydrocortisone Acetate/ Pramoxine Hydrochloride
      D11657 Hydrocortisone acetate and pramoxine hydrochloride
    Nystatin/ Triamcinolone Acetonide
      D10299 Nystatin and triamcinolone acetonide

Electrolytes/Minerals/Metals/Vitamins
Electrolyte/ Mineral Replacement
  Carglumic Acid
    D07130 Carglumic acid (JAN/USAN/INN)
  Chromic
    D03479 Chromic chloride (USP)
  Citric Acid/ Potassium Citrate
  Citric Acid/ Potassium Citrate/ Sodium Citrate
  Dibasic Potassium Phosphate/ Monobasic Potassium Phosphate
  Ferric Derisomaltose
    D11808 Ferric derisomaltose (JAN/USAN)
  Ferric Maltol
    D10833 Ferric maltol (USAN/INN)
  Ferric Pyrophosphate Citrate
    D10933 Ferric pyrophosphate citrate (USAN)
  Magnesium
    D04834 Magnesium chloride (JAN/USP)
    D01108 Magnesium sulfate (USP)
  Manganese
    D04852 Manganese chloride (USP)
  Potassium
    D01154 Potassium acetate (JAN/USP)
    D02077 Potassium bicarbonate (USP)
    D02060 Potassium chloride (JP19/USP)
    D05578 Potassium citrate (USP)
    D01298 Potassium gluconate (JAN/USP)
    D02403 Potassium phosphate, dibasic (JAN/USP)
  Potassium Phosphate/ Sodium Phosphate, Dibasic/ Sodium Phosphate, Monobasic
  Potassium Phosphate/ Sodium Phosphate, Monobasic
  Sodium
    D01779 Sodium acetate (USP)
    D01203 Sodium bicarbonate (JP19/USP)
    D02056 Sodium chloride (JP19/USP)
    D05859 Sodium ferric gluconate complex (USAN)
    D00943 Sodium fluoride (JAN/USP)
    D02183 Sodium lactate (JAN/USP)
Electrolyte/Mineral/Metal Modifiers
  Penicillamine [DG:DG00763]
    D00496 Penicillamine (JAN/USP/INN)
  Succimer
    D00572 Succimer (USAN/INN)
  Tolvaptan
    D01213 Tolvaptan (JP19/USAN/INN)
  Trientine [DG:D03071]
    D00736 Trientine hydrochloride (JP19/USP)
    D11649 Trientine tetrahydrochloride (USAN)
  Deferasirox
    D03669 Deferasirox (JAN/USAN/INN)
  Deferiprone
    D07416 Deferiprone (USAN/INN)
  Prussian Blue
    D05647 Prussian blue insoluble (USAN)
  Zinc [DG:DG00138]
    D06408 Zinc acetate (USP)
Phosphate Binders
  Calcium Acetate [DG:DG01299]
    D00931 Calcium acetate (USP)
  Ferric citrate
    D10705 Ferric citrate (USAN)
    D09993 Ferric citrate hydrate (JAN)
  Lanthanum
    D04667 Lanthanum carbonate (USAN)
  Sevelamer [DG:DG01161]
    D06642 Sevelamer carbonate (USAN)
    D01983 Sevelamer hydrochloride (JAN/USAN)
  Sucroferric Oxyhydroxide
    D04616 Iron sucrose (USP)
Potassium Binders
  Patiromer Sorbitex
    D11037 Patiromer sorbitex calcium (JAN/USAN)
  Sodium Polystyrene Sulfonate [DG:DG01160]
    D03263 Sodium polystyrene sulfonate (JP19/USP)
  Sodium Zirconium Cyclosilicate
    D10727 Sodium zirconium cyclosilicate (USAN)
Vitamins
  Ascorbic Acid [DG:DG00126]
    D00018 Ascorbic acid (JP19/USP/INN)
  Cyanocobalamin
    D00166 Cyanocobalamin (JP19/USP/INN)
  Ergocalciferol
    D00187 Ergocalciferol (JP19/USP)
  Folic Acid [DG:DG00176]
    D00070 Folic acid (JP19/USP/INN)
  Prenatal Vitamins
  Pyridoxine [DG:DG00128]
    D02179 Pyridoxine hydrochloride (JP19/USP)

Gastrointestinal Agents
Anti-constipation Agents
  Lactitol [DG:DG00074]
    D08266 Lactitol (NF/INN)
    D02039 Lactitol hydrate (JAN)
  Lactulose
    D00352 Lactulose (JP19/USP/INN)
  Polyethylene Glycol 3350
    D03370 Polyethylene glycol 3350 (USP)
  Lubiprostone
    D04790 Lubiprostone (JAN/USAN/INN)
  Methylnaltrexone
    D06618 Methylnaltrexone bromide (JAN/USAN)
  Naldemedine [DG:DG01342]
    D10478 Naldemedine tosylate (JAN/USAN)
  Naloxegol [DG:DG00078]
    D10375 Naloxegol oxalate (USAN)
  Prucalopride [DG:DG00080]
    D10152 Prucalopride succinate (USAN)
  Tegaserod [DG:DG00081]
    D02730 Tegaserod maleate (USAN)
  Linaclotide [DG:DG00079]
    D09355 Linaclotide (JAN/USAN)
  Plecanatide
    D09948 Plecanatide (USAN/INN)
  Tenapanor [DG:DG03072]
    D11653 Tenapanor hydrochloride (JAN/USAN)
Anti-diarrheal Agents
  Alosetron [DG:DG00046]
    D02829 Alosetron hydrochloride (USAN)
  Atropine Sulfate/ Difenoxin
    D02128 Difenoxin hydrochloride and atropine sulfate
  Atropine Sulfate/ Diphenoxylate Hydrochloride
    D00301 Atropine sulfate and diphenoxylate hydrochloride
  Crofelemer
    D03605 Crofelemer (USAN)
  Eluxadoline
    D10403 Eluxadoline (USAN/INN)
  Loperamide [DG:DG00092]
    D00729 Loperamide hydrochloride (JAN/USP)
  Rifamycin [DG:DG00640]
    D08480 Rifamycin sodium (USAN)
  Rifaximin
    D02554 Rifaximin (JAN/USAN/INN)
  Telotristat [DG:DG02809]
    D09975 Telotristat etiprate (USAN)
Antispasmodics, Gastrointestinal
  Dicyclomine [DG:DG00032]
    D00717 Dicyclomine hydrochloride (JAN/USP)
  Glycopyrrolate [DG:DG02467]
    D00540 Glycopyrrolate (USP)
  Methscopolamine
    D00715 Methscopolamine bromide (USP)
  Scopolamine [DG:DG00065]
    D00138 Scopolamine (INN)
Histamine2 (H2) Receptor Antagonists
  Cimetidine [DG:DG00017]
    D00295 Cimetidine (JP19/USP/INN)
    D03503 Cimetidine hydrochloride (USP)
  Famotidine
    D00318 Famotidine (JP19/USP/INN)
  Nizatidine
    D00440 Nizatidine (JP19/USP/INN)
  Ranitidine [DG:DG00018]
    D00673 Ranitidine hydrochloride (JP19/USP)
Protectants
  Misoprostol
    D00419 Misoprostol (JAN/USP/INN)
  Sucralfate [DG:DG00025]
    D00446 Sucralfate (USP/INN)
Proton Pump Inhibitors
  Dexlansoprazole
    D08903 Dexlansoprazole (INN/USAN)
  Esomeprazole [DG:DG00023]
    D01984 Esomeprazole magnesium (USP)
    D04056 Esomeprazole sodium (USAN)
    D10120 Esomeprazole strontium (USAN)
    D11114 Esomeprazole magnesium dihydrate
  Lansoprazole
    D00355 Lansoprazole (JP19/USP/INN)
  Omeprazole [DG:DG00020]
    D00455 Omeprazole (JP19/USP/INN)
    D05259 Omeprazole magnesium (USP)
    D05261 Omeprazole sodium injection (JAN)
  Omeprazole/ Sodium Bicarbonate
    D11706 Omeprazole and sodium bicarbonate
  Pantoprazole [DG:DG00021]
    D02593 Pantoprazole sodium (USP)
  Rabeprazole [DG:DG00022]
    D00724 Rabeprazole sodium (JP19/USP)
Gastrointestinal Agents, Other
  Elafibranor
    D11208 Elafibranor (USAN)
  Seladelpar [DG:DG02957]
    D11257 Seladelpar lysine (USAN)
  Ascorbic Acid/ Polyethylene Glycol 3350/ Potassium Chloride/ Sodium Ascorbate/ Sodium Chloride/ Sodium Sulfate
    D11552 Polyethylene Glycol 3350, sodium sulfate, sodium chloride, potassium chloride, sodium ascorbate and ascorbic acid
  Citric Acid/ Magnesium Oxide/ Picosulfate Sodium
    D10793 Sodium picosulfate hydrate, magnesium oxide and citric acid, anhydrous
  Magnesium Sulfate/ Potassium Sulfate/ Sodium Sulfate
    D11985 Magnesium sulfate, anhydous sodium sulfate and potassium sulfate
  Polyethylene Glycol / Sodium Chloride/ Sodium Bicarbonate/ Potassium Chloride/ Bisacodyl
  Polyethylene Glycol 3350/ Magnesium Sulfate/ Potassium Chloride/ Sodium Chloride/ Sodium Sulfate
  Polyethylene Glycol 3350/ Potassium Chloride/ Sodium Bicarbonate/ Sodium Chloride
  Polyethylene Glycol 3350/ Potassium Chloride/ Sodium Bicarbonate/ Sodium Chloride/ Sodium Sulfate
  Sodium Phosphate Monobasic Monohydrate/ Sodium Phosphate Dibasic Anhydrous
    D08815 Monobasic sodium phosphate monohydrate and dibasic sodium phosphate anhydrous
  Amoxicillin/ Clarithromycin/ Omeprazole
    D10246 Omeprazole, clarithromycin and amoxicillin
  Amoxicillin/ Clarithromycin/ Vonoprazan
    D10775 Vonoprazan, amoxicillin and clarithromycin
  Amoxicillin/ Omeprazole Magnesium/ Rifabutin
    D11858 Omeprazole magnesium, amoxicillin and rifabutin
  Amoxicillin/ Vonoprazan
    D12756 Vonoprazan and amoxicillin
  Bismuth Subcitrate Potassium/ Metronidazole/ Tetracycline Hydrochloride
    D10245 Bismuth subcitrate, tetracycline and metronidazole
  Maralixibat [DG:DG02832]
    D10952 Maralixibat chloride (JAN/USAN/INN)
  Odevixibat [DG:DG03339]
    D11716 Odevixibat (USAN)
    D13092 Odevixibat hydrate (JAN)
  Somatropin
    D02691 Somatropin (USP/INN)
  Teduglutide
    D06053 Teduglutide (USAN/INN)
  Alvimopan
    D02878 Alvimopan (USAN)
  Bezlotoxumab
    D10453 Bezlotoxumab (USAN/INN)
  Chenodiol
    D00163 Chenodiol (USAN)
  Fecal microbiata spores, live
  Metoclopramide [DG:DG00055]
    D05008 Metoclopramide hydrochloride (USP)
    D00726 Metoclopramide (JP19/INN)
    D02213 Metoclopramide hydrochloride (JAN)
  Metreleptin
    D05014 Metreleptin (USAN/INN)
  Resmetirom
    D11602 Resmetirom (USAN/INN)
  Rifaximin
    D02554 Rifaximin (JAN/USAN/INN)
  Ursodiol
    D00734 Ursodiol (USP)
  Vonoprazan [DG:DG03104]
    D10466 Vonoprazan fumarate (JAN/USAN)

Genetic, Enzyme, or Protein Disorder: Replacement, Modifiers, Treatment
Crinecerfont
  D12366 Crinecerfont (USAN)
Arimoclomol [DG:DG03022]
  D11493 Arimoclomol citrate (USAN)
Levacetylleucine
  D12967 Levacetylleucine (USAN)
Vosoritide
  D11190 Vosoritide (USAN/INN)
Olipudase Alfa
  D10820 Olipudase alfa (USAN/INN)
Alpha 1-proteinase Inhibitor, Human
  D11965 alpha 1-Antitrypsin
Agalsidase Beta
  D03228 Agalsidase beta (INN)
Migalastat [DG:DG02691]
  D05031 Migalastat hydrochloride (JAN/USAN)
Velmanase Alfa
  D11024 Velmanase alfa (USAN/INN)
Cerliponase alfa
  D10813 Cerliponase alfa (USAN/INN)
Cholic Acid
  D10699 Cholic acid (JAN/USAN)
Cysteamine [DG:DG02658]
  D10468 Cysteamine bitartrate (JAN)
  D03635 Cysteamine hydrochloride (JAN/USAN)
Casimersen
  D11988 Casimersen (USAN/INN)
Eteplirsen
  D09900 Eteplirsen (USAN/INN)
Givinostat [DG:DG03284]
  D12743 Givinostat hydrochloride (USAN)
Golodirsen
  D11707 Golodirsen (USAN/INN)
Vamorolone
  D11000 Vamorolone (USAN/INN)
Viltolarsen
  D11528 Viltolarsen (JAN/USAN)
Alglucosidase Alfa
  D03207 Alglucosidase alfa (USAN/INN)
Avalglucosidase Alfa
  D11744 Avalglucosidase alfa (USAN/INN)
Palovarotene
  D09365 Palovarotene (JAN/USAN/INN)
Triheptanoin
  D11465 Triheptanoin (JAN/USAN)
Imiglucerase
  D03020 Imiglucerase (USAN/INN)
Taliglucerase Alfa
  D09675 Taliglucerase alfa (USAN/INN)
Velaglucerase Alfa
  D09029 Velaglucerase alfa (USAN)
Eliglustat [DG:DG00148]
  D09894 Eliglustat tartrate (JAN/USAN)
Miglustat
  D05032 Miglustat (JAN/USAN/INN)
Uridine Triacetate
  D09985 Uridine triacetate (USAN/INN)
Nitisinone
  D05177 Nitisinone (JAN/USAN/INN)
Betaine [DG:DG00145]
  D07523 Betaine (JAN)
Idursulfase
  D04499 Idursulfase (USAN/INN)
Lonafarnib
  D04768 Lonafarnib (JAN/USAN/INN)
Dichlorphenamide
  D00518 Dichlorphenamide (USP)
Asfotase Alfa
  D10595 Asfotase alfa (USAN/INN)
Sebelipase Alfa
  D10377 Sebelipase alfa (USAN)
Cromolyn [DG:DG00098]
  D00526 Cromolyn sodium (USP)
Setmelanotide [DG:DG03132]
  D11928 Setmelanotide acetate (JAN)
Fosdenopterin [DG:DG03102]
  D11780 Fosdenopterin hydrobromide (USAN)
Elosulfase Alfa
  D10333 Elosulfase alfa (USAN)
Galsulfase
  D06565 Galsulfase (USAN/INN)
Laronidase
  D04670 Laronidase (USAN)
Vestronidase Alfa
  D11004 Vestronidase alfa (USAN/INN)
Pancrelipase
  D05349 Pancrelipase (JAN/USP)
Pegvaliase
  D11077 Pegvaliase (INN)
Sapropterin [DG:DG00147]
  D01798 Sapropterin dihydrochloride (USAN)
Sepiapterin
  D12286 Sepiapterin (JAN/USAN/INN)
Leniolisib [DG:DG02927]
  D11159 Leniolisib phosphate (JAN/USAN)
Afamelanotide [DG:DG02991]
  D11334 Afamelanotide acetate (USAN)
Givosiran [DG:DG03084]
  D11708 Givosiran sodium (JAN)
Lumasiran [DG:DG03131]
  D11926 Lumasiran sodium
Mitapivat
  D11408 Mitapivat sulfate (USAN)
Trofinetide
  D12400 Trofinetide (USAN/INN)
Elapegademase
  D11017 Elapegademase (USAN/INN)
Crizanlizumab
  D11480 Crizanlizumab (USAN/INN)
Glutamine
  D00015 Glutamine (USP)
Hydroxyurea
  D00341 Hydroxyurea (USP)
Voxelotor
  D11330 Voxelotor (USAN)
Nusinersen [DG:DG02002]
  D10791 Nusinersen sodium (JAN)
Onasemnogene abeparvovec
  D11559 Onasemnogene abeparvovec (USAN/INN)
Risdiplam
  D11406 Risdiplam (JAN/USAN/INN)
Sacrosidase
  D05782 Sacrosidase (USAN)
Acoramidis [DG:DG03143]
  D11973 Acoramidis hydrochloride (JAN/USAN)
Eplontersen
  D12754 Eplontersen sodium (JAN/USAN)
Tafamidis [DG:DG01009]
  D09673 Tafamidis (JAN/USAN/INN)
  D09674 Tafamidis meglumine (JAN/USAN)
Vutrisiran [DG:DG03127]
  D11916 Vutrisiran sodium (JAN)
Glycerol Phenylbutyrate
  D10127 Glycerol phenylbutyrate (JAN/USAN)
Obeticholic Acid
  D09360 Obeticholic acid (JAN/USAN/INN)
Sodium Phenylbutyrate
  D05868 Sodium phenylbutyrate (JAN/USP)
Belzutifan
  D11954 Belzutifan (JAN/USAN/INN)
Burosumab
  D10913 Burosumab (USAN/INN)
Diazoxide choline
  D12987 Diazoxide choline (USAN)
Olezarsen
  D13023 Olezarsen sodium (USAN)
Pegunigalsidase Alfa
  D11685 Pegunigalsidase alfa (USAN/INN)
Patisiran [DG:DG02955]
  D10794 Patisiran sodium (JAN)

Genitourinary Agents
Antispasmodics, Urinary
  Beta-3 Adrenergic Agonists
    Mirabegron
      D09535 Mirabegron (JAN/USAN/INN)
    Vibegron
      D10433 Vibegron (JAN/USAN/INN)
  Cholinergic Muscarinic Antagonists
    Darifenacin [DG:DG00482]
      D01699 Darifenacin hydrobromide (JAN/USAN)
    Fesoterodine [DG:DG00483]
      D08923 Fesoterodine fumarate (JAN/USAN)
    Flavoxate [DG:DG00477]
      D00718 Flavoxate hydrochloride (JP19/USP)
    Oxybutynin [DG:DG00478]
      D00465 Oxybutynin (USAN/INN)
      D00722 Oxybutynin chloride (USP)
    Solifenacin [DG:DG00481]
      D01269 Solifenacin succinate (JAN/USAN/INN)
    Tolterodine [DG:DG00480]
      D01148 Tolterodine tartrate (JAN/USP)
    Trospium Chloride
      D01103 Trospium chloride (JAN/USP/INN)
Benign Prostatic Hypertrophy Agents
  Dutasteride
    D03820 Dutasteride (JAN/USP/INN)
  Dutasteride/ Tamsulosin Hydrochloride
    D11389 Dutasteride and tamsulosin
  Finasteride
    D00321 Finasteride (JAN/USP/INN)
  Alfuzosin [DG:DG00489]
    D01692 Alfuzosin hydrochloride (JAN/USAN)
  Doxazosin [DG:DG00256]
    D00608 Doxazosin mesylate (USP)
  Silodosin
    D01965 Silodosin (JP19/INN)
  Tamsulosin [DG:DG00490]
    D01024 Tamsulosin hydrochloride (JP19/USP)
  Terazosin [DG:DG00491]
    D00610 Terazosin hydrochloride (USP)
  Finasteride/ Tadalafil
    D12486 Finasteride and tadalafil
  Tadalafil
    D02008 Tadalafil (JAN/USP/INN)
Genitourinary Agents, Other
  Bethanechol [DG:DG00991]
    D01000 Bethanechol chloride (JP19/USP)
  Penicillamine [DG:DG00763]
    D00496 Penicillamine (JAN/USP/INN)
  Pentosan Polysulfate
    D05428 Pentosan polysulfate sodium (USAN/INN)
  Tiopronin
    D01430 Tiopronin (JAN/INN)

Hormonal Agents, Stimulant/Replacement/Modifying (Adrenal)
Corticotropin [DG:DG00492]
  D00146 Corticotropin (USP/INN)
Betamethasone Acetate/ Betamethasone Sodium Phosphate
  D04446 Betamethasone acetate and betamethasone sodium phosphate
Budesonide
  D00246 Budesonide (JP19/USP/INN)
Cortisone [DG:DG00509]
  D00973 Cortisone acetate (JP19/USP)
Deflazacort
  D03671 Deflazacort (USAN/INN)
Dexamethasone [DG:DG00011]
  D00292 Dexamethasone (JP19/USP/INN)
  D00975 Dexamethasone sodium phosphate (JAN/USP)
Hydrocortisone [DG:DG00012]
  D00088 Hydrocortisone (JP19/USP/INN)
  D00165 Hydrocortisone acetate (JP19/USP)
  D00977 Hydrocortisone sodium phosphate (JP19/USP)
  D00978 Hydrocortisone sodium succinate (JP19/USP)
  D01619 Hydrocortisone butyrate (JP19/USP)
  D01886 Hydrocortisone probutate (USAN)
  D02288 Hydrocortisone valerate (USP)
Methylprednisolone [DG:DG00410]
  D00407 Methylprednisolone (JP19/USP/INN)
  D00751 Methylprednisolone sodium succinate (JAN/USP)
  D00979 Methylprednisolone acetate (JAN/USP)
Prednisolone [DG:DG00093]
  D00472 Prednisolone (JP19/USP/INN)
  D00980 Prednisolone acetate (JP19/USP/INN)
  D00981 Prednisolone sodium phosphate (JP19/USP)
  D01239 Prednisolone sodium succinate (JP19/USP)
  D03301 Prednisolone valerate acetate (JAN)
Prednisone [DG:DG00094]
  D00473 Prednisone (USP)
Triamcinolone [DG:DG00010]
  D00385 Triamcinolone (JP19/USP/INN)
  D00983 Triamcinolone acetonide (JP19/USP)
  D00985 Triamcinolone hexacetonide (USP/INN)
Fludrocortisone [DG:DG00506]
  D00986 Fludrocortisone acetate (JP19/USP)

Hormonal Agents, Stimulant/Replacement/Modifying (Pituitary)
Choriogonadotropin Alfa
  D03478 Choriogonadotropin alfa (USAN/INN)
Chorionic Gonadotropin
  D06457 Gonadotropin, chorionic (USP)
Follitropin Alfa
  D04429 Follitropin alfa (genetical recombination) (JAN)
Follitropin Beta
  D04430 Follitropin beta (genetical recombination) (JAN)
Urofollitropin
  D06269 Urofollitropin (USAN/INN)
Lonapegsomatropin
  D11486 Lonapegsomatropin (USAN/INN)
Somapacitan
  D11194 Somapacitan (USAN/INN)
Somatrogon
  D10990 Somatrogon (USAN/INN)
Somatropin
  D02691 Somatropin (USP/INN)
Tesamorelin [DG:DG00495]
  D09015 Tesamorelin acetate (USAN)
Desmopressin [DG:DG00497]
  D02235 Desmopressin acetate (USP)

Hormonal Agents, Stimulant/Replacement/Modifying (Prostaglandins)
Alprostadil [DG:DG00239]
  D00180 Alprostadil (JP19/USP/INN)
  D02705 Alprostadil alfadex (JP19)
Carboprost [DG:DG00449]
  D00682 Carboprost tromethamine (USP)
Misoprostol
  D00419 Misoprostol (JAN/USP/INN)

Hormonal Agents, Stimulant/Replacement/Modifying (Sex Hormones/Modifiers)
Anabolic Steroids
  Oxandrolone
    D00462 Oxandrolone (JAN/USP/INN)
  Oxymetholone
    D00490 Oxymetholone (JP19/USP/INN)
Androgens
  Danazol
    D00289 Danazol (JP19/USP/INN)
  Methyltestosterone
    D00408 Methyltestosterone (JP19/USP/INN)
  Testosterone [DG:DG00460]
    D00075 Testosterone (JAN/USP)
    D00957 Testosterone cypionate (USP)
    D00958 Testosterone enanthate (JP19/USP)
    D06087 Testosterone undecanoate (USAN)
Estrogens
  Conjugated Estrogens
    D04070 Estrogens, conjugated (JAN/USP)
  Esterified Estrogens
    D04071 Estrogens, esterified (USP)
  Estradiol [DG:DG00462]
    D00105 Estradiol (JAN/USP/INN)
    D04063 Estradiol cypionate (USP)
    D01413 Estradiol valerate (JAN/USP/INN)
    D04061 Estradiol acetate (USAN)
    D07918 Estradiol hemihydrate
  Estropipate [DG:DG00464]
    D00948 Estropipate (USP)
  Ethinyl Estradiol [DG:DG00461]
    D00554 Ethinyl estradiol (USP)
Progestins
  Levonorgestrel
    D00950 Levonorgestrel (JAN/USP/INN)
  Medroxyprogesterone [DG:DG00458]
    D00951 Medroxyprogesterone acetate (JP19/USP)
  Megestrol [DG:DG00457]
    D00952 Megestrol acetate (USP)
  Norethindrone [DG:DG00456]
    D00182 Norethindrone (USP)
    D00953 Norethindrone acetate (USP)
  Progesterone
    D00066 Progesterone (JP19/USP/INN)
Selective Estrogen Receptor Modifying Agents
  Bazedoxifene/ Conjugated Estrogens
    D10579 Conjugated estrogens and bazedoxifene acetate
  Clomiphene [DG:DG00474]
    D00962 Clomiphene citrate (USP)
  Ospemifene
    D08958 Ospemifene (INN/USAN/BAN)
  Raloxifene [DG:DG00476]
    D02217 Raloxifene hydrochloride (JAN/USP)
    D10606 Raloxifene hydrochloride hydrate (JAN)
Hormonal Agents, Stimulant/Replacement/Modifying (Sex Hormones/Modifiers), Other
  Elagolix/ Estradiol/ Norethindrone
    D12137 Elagolix, estradiol and norethisterone
  Estradiol/ Levonorgestrel
    D09187 Estradiol and levonorgestrel
  Estradiol/ Norethindrone Acetate
    D09188 Estradiol and norethindrone
  Estradiol/ Norgestimate
    D10590 Norgestimate and ethinyl estradiol
  Estradiol/ Progesterone
    D04459 Progesterone and estradiol
  Mifepristone
    D00585 Mifepristone (JAN/USAN/INN)
  Relugolix/ Estradiol/ Norethindrone Acetate
    D12226 Relugolix, estradiol and norethindrone acetate

Hormonal Agents, Stimulant/Replacement/Modifying (Thyroid)
Levothyroxine [DG:DG00510]
  D01010 Levothyroxine sodium (USP)
  D11113 Levothyroxine sodium (INN)
Liothyronine [DG:DG01372]
  D01011 Liothyronine sodium (JP19/USP)

Hormonal Agents, Suppressant (Pituitary)
Bromocriptine [DG:DG00452]
  D00780 Bromocriptine mesylate (USP)
Cabergoline
  D00987 Cabergoline (JP19/USP/INN)
Nafarelin [DG:DG00500]
  D00990 Nafarelin acetate (USAN)
Cetrorelix [DG:DG00505]
  D01685 Cetrorelix acetate (JAN/USAN)
Elagolix [DG:DG01345]
  D09336 Elagolix sodium (USAN)
Ganirelix [DG:DG00504]
  D04302 Ganirelix acetate (JAN/USAN)
Pegvisomant
  D05394 Pegvisomant (USAN/INN)
Lanreotide
  D04666 Lanreotide acetate (JAN/USAN)
Octreotide [DG:DG00501]
  D06495 Octreotide acetate (USP)
  D02250 Octreotide acetate (JAN)
Pasireotide [DG:DG00503]
  D10497 Pasireotide diaspartate
  D10566 Pasireotide pamoate (JAN)
Levoketoconazole
  D10950 Levoketoconazole (USAN/INN)
Osilodrostat [DG:DG02839]
  D11062 Osilodrostat phosphate (JAN/USAN)

Hormonal Agents, Suppressant (Thyroid)
Antithyroid Agents
  Methimazole
    D00401 Methimazole (USP)
  Propylthiouracil
    D00562 Propylthiouracil (JP19/USP/INN)

Immunological Agents
Angioedema Agents
  Bradykinin B2 receptor antagonists
    Icatibant
      D04492 Icatibant acetate (JAN/USAN)
  C1 Esterase Inhibitors
    C1 esterase inhibitor (human)
    C1 esterase inhibitor (recombinant)
  Kallikrein Inhibitors
    Berotralstat [DG:DG03079]
      D11674 Berotralstat hydrochloride (JAN/USAN)
    Ecallantide
      D03931 Ecallantide (USAN/INN)
    Lanadelumab
      D11094 Lanadelumab (USAN)
    Sebetralstat
      D12396 Sebetralstat (JAN/USAN/INN)
  Angioedema Agents, Other
    Donidalorsen
      D13154 Donidalorsen sodium (USAN)
    Garadacimab
      D12613 Garadacimab (INN)
Immunoglobulins
  Cytomegalovirus Immune Globulin, Human
  Hepatitis B Immune Globulin
    D04431 Hepatitis B immune globulin (USP)
  Anti-thymocyte Globulin
    D09190 Anti-human thymocyte immunoglobulin, rabbit (JAN)
  Immune Globulin
    D06458 Globulin, immune (USP)
  Immune Globulin Subcutaneous (human)
  Immunoglobulin G/ Hyaluronidase
  Lymphocyte Immunoglobulin Globulin
  Rabies Immune Globulin
    D05686 Rabies immune globulin (USP)
  Rho(D) Immune Globulin (Human)
    D05723 Rho(D) immune globulin (USP)
  Tetanus Immune Globulin (Human)
    D06089 Tetanus immune globulin (USP)
  Varicella Zoster Immune Globulin
    D06284 Varicella-zoster immune globulin (USP)
Immunostimulants
  Colony-stimulating Factors
    Efbemalenograstim Alfa
      D11986 Efbemalenograstim alfa (USAN/INN)
    Eflapegrastim
      D11188 Eflapegrastim (USAN/INN)
    Filgrastim
      D03235 Filgrastim (USP/INN)
    Pegfilgrastim
      D06889 Pegfilgrastim (USAN/INN)
    Sargramostim
      D05803 Sargramostim (USP/INN)
  Interferons
    Interferon Alfa-2b
      D02745 Interferon alfa-2b (USAN)
    Interferon Alfa-n3
      D04553 Interferon alfa-n3 (USAN)
    Interferon Gamma-1b
      D00747 Interferon gamma-1b (USAN/INN)
    Peginterferon Alfa-2a
      D02747 Peginterferon alfa-2a (USAN/INN)
    Peginterferon Alfa-2b
      D02748 Peginterferon alfa-2b (USAN/INN)
    Ropeginterferon Alfa-2b
      D11027 Ropeginterferon alfa-2b (INN)
Immunosuppressants
  Antimetabolites, Antiproliferative
    Leflunomide
      D00749 Leflunomide (JAN/USP/INN)
    Methotrexate [DG:DG00681]
      D00142 Methotrexate (JP19/USP/INN)
      D02115 Methotrexate sodium
    Mycophenolic Acid [DG:DG00739]
      D00752 Mycophenolate mofetil (JAN/USP)
      D05094 Mycophenolate mofetil hydrochloride (USAN)
      D05095 Mycophenolate sodium (USP)
  Antimetabolites, Purine
    Azathioprine [DG:DG00743]
      D00238 Azathioprine (JP19/USP/INN)
      D03033 Azathioprine sodium (USP)
  Calcineurin Inhibitors
    Cyclosporine
      D00184 Cyclosporine (USP)
    Tacrolimus [DG:DG00439]
      D00107 Tacrolimus (USP/INN)
    Voclosporin
      D09033 Voclosporin (JAN/USAN/INN)
  mTOR Inhibitors
    Everolimus
      D02714 Everolimus (JAN/USAN/INN)
    Sirolimus
      D00753 Sirolimus (JAN/USAN/INN)
  Tumor Necrosis Factor (TNF) Blockers
    Adalimumab
      D02597 Adalimumab (USAN/INN)
    Certolizumab Pegol
      D03441 Certolizumab pegol (USAN/INN)
    Etanercept
      D00742 Etanercept (USAN/INN)
    Golimumab
      D04358 Golimumab (USAN/INN)
    Infliximab
      D02598 Infliximab (USAN/INN)
  Immunosupressants, Other
    Belumosudil [DG:DG03109]
      D11816 Belumosudil mesylate (USAN)
    Rituximab
      D02994 Rituximab (USAN/INN)
Vaccines
  Adenovirus
    Adenovirus, Type 4 and Type 7, Live, Oral
  Cholera
    Cholera, Live Attenuated
      D03530 Cholera vaccine, live, oral
  COVID-19
    COVID-19 Vaccine (mRNA)
      D11971 Tozinameran (JAN)
      D12114 Elasomeran (JAN)
    COVID-19 Vaccine (Subunit)
      D12115 COVID-19 vaccine (ChAdOx1-S [recombinant])
      D12129 COVID-19 vaccine (Ad26.COV2-S [recombinant])
      D12336 SARS-CoV-2 Spike glycoprotein vaccine antigen nvx-cov2373
  Haemophilus Influenzae Type B (Hib)
    Haemophilus influenzae Type B Vaccine, PRP-OMP Conjugate
    Haemophilus influenzae Type B Vaccine, PRP-T Conjugate
      D09189 Haemophilus b conjugate vaccine (tetanus toxoid conjugate)
  Hepatitis A
    Hepatitis A Vaccine, Adult Dosage
      D08778 Hepatitis A vaccine inactivated
    Hepatitis A Vaccine, Pediatric/ Adolescent Dosage, 2 Dose Schedule
  Hepatitis B
    Hepatitis B Vaccine (Recombinant), CpG-Adjuvanted
    Hepatitis B Vaccine, Adult Dosage
    Hepatitis B Vaccine, Dialysis Patient Dosage
    Hepatitis B Vaccine, Pediatric or Pediatric/Adolescent Dosage
  Human Papillomavirus (HPV)
    Human Papillomavirus 9-valent Vaccine
      D11863 Human papillomavirus 9-valent vaccine, recombinant
    Human Papillomavirus Quadrivalent (types 6, 11, 16 and 18) Vaccine Recombinant
      D10192 Recombinant adsorbed quadrivalent human papillomavirus virus-like particle vaccine (yeast origin)
  Japanese Encephalitis
    Japanese Encephalitis Vaccine for Intramuscular Administration
      D05313 Japanese encephalitis vaccine (JAN)
  Meningococcal
    Meningococcal B Vaccine, Fully Recombinant
    Meningococcal B Vaccine, Recombinant, OMV, Adjuvanted
    Meningococcal Oligosaccharide (Groups A, C, Y and W-135) Diphtheria Toxoid Conjugate Vaccine (MCV4O)
    Meningococcal Polysaccharide (Groups A, C, Y and W-135) Diphtheria Toxoid Conjugate Vaccine (MCV4P)
      D10535 Meningococcus A,C,Y,W-135, tetravalent purified polysaccharides antigen conjugated
    Meningococcal Polysaccharide (Groups A, C, Y and W-135) Tetanus Toxoid Conjugate
    Meningococcal Polysaccharide Vaccine (MPSV4)
  Pneumococcal
    Pneumococcal Conjugate Vaccine 15-valent (PCV15), Polysaccharide CRM197 Conjugate, Adjuvant, PF
      D12205 Pneumococcal 15-valent conjugate vaccine
    Pneumococcal Conjugate Vaccine 20-valent (PCV20), Polysaccharide CRM197 Conjugate, Adjuvant, PF
      D12207 Pneumococcal 20-valent conjugate vaccine
    Pneumococcal Conjugate Vaccine, 13 Valent
      D10455 Pneumococcal 13-valent conjugate vaccine
    Pneumococcal Polysaccharide Vaccine, 23 Valent
      D08776 Pneumococcal vaccine polyvalent
  Polio
    Poliovirus Vaccine, Inactivated
      D05543 Poliovirus vaccine inactivated (USP)
  Rabies
    Human Rabies Vaccine from Chicken Fibroblast Culture
      D06504 Rabies vaccine
    Human Rabies Vaccine from Human Diploid Cell Culture
      D06504 Rabies vaccine
  Respiratory Syncytial Virus
    Respiratory Syncytial Virus Vaccine (Recombinant [Adjuvanted])
      D12607 Respiratory syncytial virus vaccine
  Rotavirus
    Rotavirus, Live, Monovalent Vaccine
    Rotavirus, Live, Pentavalent Vaccine
      D10211 Rotavirus vaccine, live, oral, pentavalent
  Seasonal Influenza
    Influenza, High Dose Seasonal, Quadrivalent, 0.7 mL Dose, Preservative Free
    Influenza, Injectable, Madin Darby Canine Kidney, Preservative Free, Quadrivalent
    Influenza, Injectable, Madin Darby Canine Kidney, Quadrivalent with Preservative
    Influenza, Injectable, Quadrivalent, contains Preservative
    Influenza, Injectable, Quadrivalent, Preservative Free
    Influenza, Injectable, Quadrivalent, Preservative Free, Pediatric
    Influenza, Live, Intranasal, Quadrivalent
      D12874 Influenza vaccine live, intranasal
    Influenza, Seasonal Vaccine, Quadrivalent, Adjuvanted, 0.5 mL Dose, Preservative Free
    Seasonal, Quadrivalent, Recombinant, Injectable Influenza Vaccine, Preservative Free
  Shingles
    Zoster Vaccine Recombinant
    Zoster Vaccine, Live
  Tuberculosis
    Bacillus Calmette-guerin Vaccine
      D03063 BCG vaccine (USP)
  Typhoid Fever
    Typhoid Vaccine, Live, Oral
    Typhoid Vi Capsular Polysaccharide Vaccine
  Varicella
    Varicella Virus Vaccine
  Yellow Fever
    Yellow Fever Vaccine
      D06347 Yellow fever vaccine (USP)
    Yellow Fever Vaccine Alternative Formulation
  Vaccine Combinations
    Diphtheria and Tetanus Toxoids and Acellular Pertussis Adsorbed, Inactivated Poliovirus, Haemophilus B Conjugate (Meningococcal Protein Conjugate), and Hepatitis B (Recombinant) Vaccine
    Diphtheria and Tetanus Toxoids, Adsorbed for Pediatric Use
    Diphtheria Toxoid Vaccine, Inactivated / Tetanus Toxoid Vaccine, Inactivated
    Diphtheria, Tetanus Toxoids and Acellular Pertussis Vaccine
    Diphtheria, Tetanus Toxoids and Acellular Pertussis Vaccine, 5 Pertussis Antigens
    Diphtheria, Tetanus Toxoids and Acellular Pertussis Vaccine, and Poliovirus Vaccine, Inactivated
    Diphtheria, Tetanus Toxoids and Acellular Pertussis Vaccine, Haemophilus influenzae Type B Conjugate, and Poliovirus Vaccine, Inactivated
    DTaP-Hepatitis B and Poliovirus Vaccine
    Haemophilus influenzae Type B Conjugate and Hepatitis B Vaccine
    Hepatitis A and Hepatitis B Vaccine
    Measles, Mumps and Rubella Virus Vaccine
    Measles, Mumps, Rubella and Varicella Virus Vaccine
    Tetanus and Diphtheria Toxoids, Adsorbed, Preservative Free, for Adult Use (2 Lf of Tetanus Toxoid and 2 Lf of Diphtheria Toxoid)
    Tetanus and Diphtheria Toxoids, Adsorbed, Preservative Free, for Adult Use (5 Lf of Tetanus Toxoid and 2 Lf of Diphtheria Toxoid)
    Tetanus Toxoid, Reduced Diphtheria Toxoid, and Acellular Pertussis Vaccine, Adsorbed
Immunological Agents, Other
  Allergen-specific immunotherapy
    House Dust Mite Allergen Extract
      D10603 Mite allergen extract
    Kentucky Bluegrass/ Orchard Grass/ Perennial Rye Grass/ Sweet Vernal Grass/ Timothy Grass Pollen Extracts
    Kentucky Bluegrass Pollen Extract
